Thermodynamics of the reactions of UDPglucose 4-epimerase (EC 5.1.3.2), NIST TECRDB

UDPglucose(aq) = UDPgalactose(aq)
  Maxwell E.S.; J. Biol. Chem.; 229 139 (1957). Method: spectrophotometry. Buffer: glycine (0.1 mol dm-3).
  - K' 0.33, T 298.15 K, pH 8.7, rating C
UDPglucose(aq) = UDPgalactose(aq)
  Salo W.L.; Nordin J.H.; Peterson D.R.; Bevill R.D.; Kirkwood S.; Biochim. Biophys. Acta; 151 484 (1968). Method: chromatography and spectrophotometry. Buffer: glycine (0.24 mol dm-3) + NaOH.
  - K' 0.35, T 310.15 K, pH 8.7, rating C
UDPglucose(aq) = UDPgalactose(aq)
  Tsai C.M.; Holmberg N.; Ebner K.E.; Archiv. Biochem. Biophys.; 136 233 (1970). Method: spectrophotometry. Buffer: glycine (0.1 mol dm-3) + NaOH.
  - K' 0.3, T 298.15 K, pH 8.7, rating A
UDPglucose(aq) = UDPgalactose(aq)
  83PIL/HAN Method: radioactivity.
  - K' 0.38, T 310.15 K, rating C
UDPglucose(aq) = UDPgalactose(aq)
  Fan D.-F.; Feingold D.S.; Plant Physiol.; 44 599 (1969). Method: radioactivity and spectrophotometry. Buffer: glycine (0.12 mol dm-3) + NaOH.
  - K' 0.32, T 303.15 K, pH 9, rating B
UDPglucose(aq) = UDPgalactose(aq)
  Maxwell E.S.; deRobichon-Szulmajster H.; J. Biol. Chem.; 235 308 (1960). Method: spectrophotometry. Buffer: glycine (0.1 mol dm-3).
  - K' 0.33, T 298.15 K, pH 8.7, rating C
UDPglucose(aq) = UDPgalactose(aq)
  Imae Y.; Morikawa N.; Kurahashi K.; J. Biochem. (Tokyo); 56 138 (1964). Method: spectrophotometry. Buffer: glycine (0.1 mol dm-3) + NaOH.
  - K' 0.29, T 298.15 K, pH 8.7, rating A
UDPglucose(aq) = UDPgalactose(aq)
  Wilson D.B.; Hogness D.S.; J. Biol. Chem.; 239 2469 (1964). Method: spectrophotometry. Buffer: potassium phosphate (0.05 mol dm-3) and glycine (0.05 mol dm-3).
  - K' 0.289, T 300.15 K, pH 7.1, rating B
  - K' 0.278, T 300.15 K, pH 8.7, rating B
UDPglucose(aq) = UDPgalactose(aq)
  Prosselkov P.V.; Gross W.; Igamberdiev A.U.; Schnarrenberger C.; Physiol. Plant.; 98 753 (1996). Method: spectrophotometry. Buffer: Tris (0.020 mol dm-3) + HCl.
  - K' 0.29, T 298.15 K, pH 8.5, rating C
UDPglucose(aq) = UDPgalactose(aq)
  Dey P.M.; Phytochemistry; 23 729 (1984). Method: spectrophotometry. Buffer: glycine (0.1 mol dm-3).
  - K' 0.31, T 303.15 K, pH 8, rating C
UDPglucose(aq) = UDPgalactose(aq)
  Fukasawa T.; Obonai K.; Segawa T.; Nogi Y.; J. Biol. Chem.; 255 2705 (1980). Method: spectrophotometry. Buffer: glycine (0.1 mol dm-3) + NaOH.
  - K' 0.29, T 298.15 K, pH 8.7, rating B
UDP-N-acetyl-D-glucosamine(aq) = UDP-N-acetyl-D-galactosamine(aq)
  83PIL/HAN Method: radioactivity.
  - K' 0.38, T 310.15 K, rating C